Molecular mechanisms of neutrophil extracellular trap (NET) formation (NETosis)
Neutrophil extracellular traps and metabolic reprogramming in renal cell carcinoma: implications for tumor progression and immune-based therapeutics. Asif Shahzad, et al. Cancer Biol Med. 2025 Nov 15;22(11). PMC12624812, F1

Molecular mechanisms of neutrophil extracellular trap (NET) formation (NETosis). This figure illustrates three sequential stages (A-C) with sub-steps labeled numerically (1–11) to correspond to the signaling events and processes in the diagram. (A) Neutrophil activation and signal transduction (steps 1–6): 1. PMA and extracellular microbe stimulation; PMA and extracellular microbes (bacteria, fungi, and viruses) activate PKC, initiating downstream RAF-MEK-ERK signaling cascades. 2. LPS stimulation; LPS engages TLR4 on the neutrophil membrane, triggering JNK-NADPH oxidase signaling. 3. IL-8 stimulation; IL-8 binds CXCR1/2, leading to PI3K-AKT pathway activation. 4. Calcium influx; chemokine and microbial signals promote calcium entry, which enhances mtROS production. 5. Convergence and amplification of ROS signaling. These pathways (PKC-RAF-MEK-ERK, JNK-NADPH oxidase, and PI3K-AKT) converge on ROS production via NADPH oxidase and are further amplified by calcium-driven mtROS production. 6. mtROS-driven PAD4 activation; mtROS promotes NETosis by upregulating PAD4 expression and activity independent of NADPH oxidase. (B) Chromatin decondensation and nuclear modification (steps 7–9): 7. PAD4 activation; ROS and mtROS, along with calcium signaling, upregulate PAD4 expression and enzymatic activity. PAD4 catalyzes the citrullination of histones (H3 and H4), weakening DNA-histone electrostatic interactions and loosening chromatin structure. 8. Granule enzyme translocation; NE and MPO are released from primary azurophilic granules and translocate to the nucleus, where NE and MPO degrade histones and synergize with PAD4-mediated citrullination to further promote chromatin decondensation. 9. mtROS facilitation; mtROS enhanced by calcium influx supports chromatin decondensation through redox-sensitive transcriptional and post-translational mechanisms, reinforcing PAD4 activation and histone modification. (C) NET release (steps 10–11): 10. GSDMD-mediated pore formation; GSDMD forms pores in the nuclear and plasma membranes, disrupting membrane integrity and enabling the passage of decondensed chromatin. 11. Extracellular chromatin expulsion; the decondensed chromatin, decorated with NE, MPO, PAD4, and MMPs, is released into the extracellular space as NETs. These web-like structures physically entrap pathogens but are also implicated in promoting autoimmunity, thrombosis, and cancer progression by modulating the tumor microenvironment. AKT, protein kinase B; CXCR1/2, c-x-c chemokine receptor types 1 and 2; ERK1/2, extracellular signal-regulated kinase 1/2; GSDMD, Gasdermin D; IL-8, interleukin-8; JNK, c-Jun N-terminal kinase; LPS, lipopolysaccharide; MEK, mitogen-activated protein kinase; MMPs, matrix metalloproteinase; MPO, myeloperoxidase; mtROS, Mitochondrial reactive oxygen species; NE, neutrophil elastase; NET, neutrophil extracellular trap; PAD4, peptidyl arginine deiminase 4; PKC, protein kinase C; PMA, phorbol 12-myristate 13-acetate; ROS, reactive oxygen species; TLR4, toll-like receptor 4

Automatic matches of the figure's words to Homo sapiens gene names (unchecked): TLR4, CXCR1, CXCR2, CTSC, MPO
